Relations of Homo sapiens WAC in PhosphoSitePlus, through Pathway Commons

WAC has its phosphorylation controlled by CDK1 [PMID 16964243, 18669648, 19276368, 19413330, 19690332, 20068231 and 8 more].